Curated chemical-gene interactions, Comparative Toxicogenomics Database
Organism: Homo sapiens

Interactions in context:
- the compound inhibits the reaction [IYD protein results in increased metabolism of Monoiodotyrosine] (PMID 33352258)

Compound: di-2-(ethylhexyl)phosphoric acid (MeSH C007377)
